Data on one enzyme class from the literature (BRENDA) (part 5 of 6)
Reaction: a 3-oxo-5alpha-steroid + acceptor = a 3-oxo-DELTA4-steroid + reduced acceptor
IC50 in Homo sapiens: 0.000032 mM for (16beta)-16-methyl-3,20-dioxopregna-4,6-dien-17-yl pentanoate (pH not specified in the publication, temperature not specified in the publication) [Aggarwal 2010b]; 0.00005 mM for 3,20-dioxopregna-4,6-dien-17-yl (4-bromophenyl)carbamate (pH not specified in the publication, temperature not specified in the publication) [Aggarwal 2010b]; 0.000063 mM for 3,20-dioxopregna-4,6-dien-17-yl benzoate (pH not specified in the publication, temperature not specified in the publication) [Aggarwal 2010b]; 0.00009 mM for 3,20-dioxopregna-4,6-dien-17-yl 4-chlorobenzoate (pH not specified in the publication, temperature not specified in the publication) [Aggarwal 2010b]; 0.00011 mM for 17-hydroxypregna-4,6-diene-3,20-dione (pH not specified in the publication, temperature not specified in the publication) [Aggarwal 2010b]; 0.00031 mM for (2R,3R,10aR,12aS)-2,10a,12a-trimethyl-1,8-dioxo-3-phenyl-1,2,3,4,4a,4b,8,9,10,10a,10b,11,12,12a-tetradecahydrochrysen-2-yl phenylacetate (pH not specified in the publication, temperature not specified in the publication) [Aggarwal 2010b]; 0.00036 mM for 3,20-dioxopregna-4,6-dien-17-yl benzoate (pH not specified in the publication, temperature not specified in the publication) [Aggarwal 2010b]; 0.00037 mM for 3,20-dioxopregna-4,6-dien-17-yl 4-bromobenzoate (pH not specified in the publication, temperature not specified in the publication) [Aggarwal 2010b]; 0.00092 mM for 6-chloro-3,20-dioxopregna-4,6-dien-17-yl benzoate (pH not specified in the publication, temperature not specified in the publication) [Aggarwal 2010b]; 0.00093 mM for 6-chloro-3,20-dioxopregna-4,6-dien-17-yl 4-fluorobenzoate (pH not specified in the publication, temperature not specified in the publication) [Aggarwal 2010b]; 0.00097 mM for 6-chloro-3,20-dioxopregna-4,6-dien-17-yl 4-bromobenzoate (pH not specified in the publication, temperature not specified in the publication) [Aggarwal 2010b]; 0.00099 mM for 6-chloro-3,20-dioxopregna-4,6-dien-17-yl 4-chlorobenzoate (pH not specified in the publication, temperature not specified in the publication) [Aggarwal 2010b]
KM in Homo sapiens: under optimal conditions, SRD5alpha2 has a higher Vm/Km and a 1000fold greater affinity for steroid substrates than SRD5alpha1 [Langlois 2010]; 0.0004 mM for testosterone (type II isozyme, pH not specified in the publication, temperature not specified in the publication) [Aggarwal 2010b]; 0.01 mM for testosterone (type I isozyme, pH not specified in the publication, temperature not specified in the publication) [Aggarwal 2010b]
Function in Homo sapiens: evolution (steroid-5alpha-reductases, SRD5alpha, and steroid-5beta-reductase, SRD5beta, represent a convergence in evolution. Phylogenetic analysis of SRD5alpha reveals that SRD5alpha subfamilies include, not only the well-known SRD5alpha type 1, type 2 and type 3, but also the synaptic glycoprotein (GPSN2)/trans-2,3-enoly-CoA reductase group, overview. An eukaryotic ancestor likely underwent duplication events to generate these three subfamilies (type 1/2, type 3 and GPSN2 ancestors), both SRD5alpha type 1/2 and GPSN2 subfamilies may have evolved by ancient duplication events at the early stage of vertebrate and chordate evolution) [Langlois 2010]; metabolism (in vertebrates, SRD5alpha and SRD5beta are involved in C-19 and C-21 steroid biosynthesis, bile acid biosynthesis and erythropoiesis) [Langlois 2010]; comparison of evolution, tissue distribution, enzyme characteristics and biological functions of SRD5alpha and SRD5beta, overview [Langlois 2010]; physiological function (human SRD5alpha deficiencies can lead to pseudohermaphroditism, prostate cancer, polycystic ovarian syndrome and hirsutism. SRD5alpha-deficient patients exhibiting male pseudohermaphrodite phenotype lack the SRD5alpha2 isoform, but exhibited SRD5alpha1 activity) [Langlois 2010]; physiological function (Korean patients with SRD5A2 deficiency show external genitalia ranging from predominantly female to male, phenotype overview) [Ko 2010]; prostate cancer development is accompanied by a decrease in 5alphaR2 and an increase in 5alphaR1 [Thomas 2009]; physiological function (conversion of testosterone to 5alpha-dihydrotestosterone by the enzymes 5alpha-reductase types 1, 5alphaR1, and 2, 5alphaR2, is important for normal and pathological growth of the prostate) [Thomas 2009]; physiological function (conversion of testosterone to 5alpha-dihydrotestosterone by the enzymes 5alpha-reductase types 1, 5alphaR1, and 2, 5alphaR2, is important for normal and pathological growth of the prostate. Upregulation of 5alphaR1 enhances the cellular response to low, but not high, concentrations of testosterone. This explains one mechanism by which castration-recurrent prostate cancer can proliferate in the presence of castrate levels of circulating testosterone) [Thomas 2009]; physiological function (inhibition of 5alpha-reductase by dutasteride following castration during human LNCaP tumor regrowth in mice enhances the expression of U19/Eaf2, an androgen-regulated tumor suppressor, real-time RT-PCR expression analysis of genes in response to 5alpha-reductase inhibition, detailed overview) [Gupta 2010]
Function in Homo sapiens: physiological function (a third type of 5alpha-reductase enzyme type III occurs in hormone-refractory prostate cancer cells) [Aggarwal 2010a]
Localisation in Homo sapiens: membrane (the enzyme is a system of two membrane bound NADPH-dependent enzymes at the level of prostatic stromal and basal cells) [Aggarwal 2010a]; membrane [Aggarwal 2010b]
Source tissue in Homo sapiens: prostate gland [Woelfling 2004, Titus 2005, Gleave 2006, Tóth 1996]; skin (dermal papillae from the lower abdominal region) [Skalba 2006]; semen [Elzanaty 2006]; BPH-1 cell (enzyme-positive prostate cancer cell line, enzyme can be lost in long-term culture) [Festuccia 2005]; LNCaP cell (enzyme-positive prostate cancer cell line, enzyme can be lost in long-term culture) [Festuccia 2005]; prostate gland (prostate cancer cell lines) [Festuccia 2005]; prostate [Salem 2006, Kim 2009, Gupta 2010]; LNCaP cell (no expression of enzyme isoform II) [Lou 2005]; PC-3 cell [Lou 2005, Kim 2009]; prostate gland (prostate cancer cell) [Lou 2005]; blood [Baldinotti 2008]; leukocyte [Baldinotti 2008]; prostate (SRD5alpha2 is mainly associated with androgen target tissues, e.g. prostate) [Langlois 2010]; skin (SRD5alpha1 is mostly high in none androgen target tissues, e.g. skin) [Langlois 2010]; LNCaP cell [Kim 2009, Gupta 2010, Kim 2014]; LNGK-9 PCa cell [Thomas 2009]; dermal papilla cell [Aggarwal 2010a]; epididymis [Aggarwal 2010a]; fibroblast (from all areas) [Aggarwal 2010a]; keratinocyte (epidermal and follicular) [Aggarwal 2010a]; prostate (the enzyme is a system of two membrane bound NADPH-dependent enzymes at the level of prostatic stromal and basal cells) [Aggarwal 2010a]; seminal vesicle [Aggarwal 2010a]; skin (genital) [Aggarwal 2010a]; skin (sebaceous glands) [Aggarwal 2010a]; sweat gland [Aggarwal 2010a]; HEK-293 cell [Park 2006]; prostate cancer cell [Kim 2014, Li 2013]
Variants in Homo sapiens: two Korean sisters with male pseudohermaphroditism, showing a homozygous deletion of the thymine at nucleotide position c.655, leading to a frameshift mutation predicted to result in abnormally long protein with an extended termination signal [Kim Sung Hoo 2006]; A49T (naturally occuring mutation of isoform 2, associated with significantly higher sperm concentration than wild-type) [Elzanaty 2006]; V89L (naturally occuring mutation of isoform 2, correlates with significantly higher proportion of progressive motile spermatozoa than wild-type) [Elzanaty 2006]; A207D (the mutation is associated with the occurrence of steroid 5alpha-reductase deficiency) [Baldinotti 2008]; C133G (the mutation is associated with the occurrence of steroid 5alpha-reductase deficiency) [Baldinotti 2008]; G196S (the mutation is associated with the occurrence of steroid 5alpha-reductase deficiency) [Baldinotti 2008]; G34W (the mutation is associated with the occurrence of steroid 5alpha-reductase deficiency) [Baldinotti 2008]; W53X (the nonsense mutation is associated with the occurrence of steroid 5alpha-reductase deficiency) [Baldinotti 2008]; Y235F (the mutation is associated with the occurrence of steroid 5alpha-reductase deficiency) [Baldinotti 2008]; A49T (naturally occuring mutation, the mutation is associated with a higher pTNM stage and and elevated Gleason grade. The allelic frequencies of the A49T variant, with 33% controls and 45% prostate cancer cases, are the highest reported worldwide. The polymorphism influences the risk of developing prostate cancer) [Paz-y-Min 2009]; V89L (naturally occuring mutation. The polymorphism influences the risk of developing prostate cancer) [Paz-y-Min 2009]; G203S (naturally occuring mutation of SRD5A2 involved in the SRD deficiency syndrome) [Ko 2010]; detection of mutations of gene SRD5A2 of Korean SRD deficiency patients: p.Q6X located in exon 1, p.G203S and c.655delT both located in exon 4, and p.R246Q located in exon 5, which is the most frequently identified mutation, and c.655delT specifically found in Korean patients, overview. 5alpha-Reductase type 2 deficiency, caused by mutations in the SRD5A2 gene, leads to an autosomal recessive disorder of sex differentiation, DSD, in 46,XY individuals. The phenotypes of newborn 46,XY DSD with partial androgen insensitivity syndrome or 17beta-hydroxysteroid dehydrogenase deficiency may be indistinguishable from the phenotype of 5alpha-reductase type 2 deficiency [Ko 2010]
Variants in Homo sapiens: R246Q (frequent naturally occuring mutation of SRD5A2 involved in the SRD deficiency syndrome) [Ko 2010]; A49T (the mutation is likely to have a contribution to prostate cancer development) [Li 2013]; V89L (the mutation is not likely to have a major contribution to prostate cancer development) [Li 2013]
pH optimum in Homo sapiens: 5-5.5 (SRD5alpha2 has a sharp pH-optimum) [Langlois 2010]; 6-8.5 (SRD5alpha1 has a broad pH range) [Langlois 2010]; 6.9 (SRD5alpha3) [Langlois 2010]; 5.5 (assay at) [Kim 2009]; 7.2 (assay at) [Thomas 2009]; 5.5 (type II isozyme) [Aggarwal 2010b]; 6.5-9 (type I isozyme) [Aggarwal 2010b]
Temperature optimum in Homo sapiens: 37 °C (assay at) [Kim 2009]
Cloning in Homo sapiens: gene SRD5A2, genotyping of 114 prostate cancer patients and 144 healthy control males for single-nucleotide polymorphisms, A49T and V89L, overview. Individuals with LL genotype show reduction in the progression to a higher tumor stage [Paz-y-Min 2009]; phylogenetic analysis of SRD5alpha, overview. SRD5alpha subfamilies include, not only the well-known SRD5alpha type 1, type 2 and type 3, but also the synaptic glycoprotein (GPSN2)/trans-2,3-enoly-CoA reductase group. SRD5alpha1 is located on chromosome 5p15 whereas SRD5alpha2 is located on 2p22, and SRD5alpha3 is located at 4q12 [Langlois 2010]; gene SRD5A2, DNA and amino acid sequence analysis in 6 Korean patients with 5alpha-reductase type 2 deficiency, overview [Ko 2010]; transient expression of pTRE-5alphaR1 in LNGK-9 PCa cells. Addition of testosterone increases growth of pTRE-5alphaR1 transfectants by 54.1% over cells grown in the absence of testosterone, compared to 25.0% in control cells. Testosterone also increases secretion of prostate-specific antigen 17fold in the 5alphaR1-transfected cells [Thomas 2009]
Application in Homo sapiens: medicine in recurrent prostate cancer, expression levels and isozyme activity shifts from isoform II towards isoform I. Immunostaining shows higher expression of isoform I than isoform II in recurrent prostate cancer, androgen-stimulated benign prostate, and in androgen-stimulated prostate cancers. Activity of isoform I is 3.7fold higher than isoform II in recurrent prostate cancers [Titus 2005]; medicine (in patients with hirsutism, positive correlation of enzyme isoforms 1 and 2 mRNA and concentration of free serum testosterone in dermal papillae from lower abdominal region) [Skalba 2006]; medicine (two Korean sisters with male pseudohermaphroditism, showing a homozygous deletion of the thymine at nucleotide position c.655, leading to a frameshift mutation predicted to result in abnormally long protein with an extended termination signal) [Kim Sung Hoo 2006]; medicine (enzyme isoform 2 gene variants are associated with sperm concentration and motility, but not with epidymal and accessory sex gland markers) [Elzanaty 2006]; medicine (therapeutic potential of enzyme inhibitors MK386 and MK906 to reduce growth and progression of prostatic cancer) [Festuccia 2005]; medicine (treatment of patients with clinically localized prostate cancer with enzyme inhibitor dutasteride before radical prostatectomy. Treatment with dutasteride is associated with reductions in serum and intraprostatic dihydrotestosterone of more than 90%, and a decrease in total prostate and tumor volumes. No effect of dutasteride is noted on Gleason grade) [Gleave 2006]; medicine (inhibitor Strogen forte extract can be used for treatment of benign prostatic hyperplasia) [Tóth 1996]
Organism in Homo sapiens: recombinant isoforms I and II, expression in HEK293 cells [Park Jun-Seon 2006]; patients with recurrent prostate cancer, isoforms I and II [Titus 2005]
Natural substrates and products in Rattus norvegicus: testosterone + reduced acceptor -> 5alpha-dihydrotestosterone + acceptor (enzyme plays a key role in androgen-dependent target tissues, where it catalyzes the conversion of testosterone to the biologically active dihydrotestosterone, transcriptional control of 5alpha-reductase expression) [Farkash 1988]; neonatal testicular androgens, e.g. testosterone, irreversibly program several hepatic enzyme activities in the rat including 5alpha-reductase, tissue-specific physiological regulation of isozymes [Torres 2004a]; testosterone + reduced acceptor -> 5alpha-dihydrotestosterone + acceptor [Torres 2004a, Kim 2014]; deoxycorticosterone + reduced acceptor -> 21-hydroxy-5alpha-pregnan-3,20-dione + acceptor [Torres 2003]; the enzyme produces precursors for the biosynthesis of allopregnenolone and tetrahydrodeoxycorticosterone, physiological role of the isozymes in the brain, overview [Torres 2003]; progesterone + reduced acceptor -> pregnane-3,20-dione + acceptor [Torres 2003]; testosterone + reduced acceptor -> 5alpha-dihydrotestosterone + acceptor (product: 5alpha-dihydrotestosterone is a more potent androgen) [Torres 2003]; dihydrotestosterone + NADP+ <=> testosterone + NADPH + H+ (the enzyme performs conversion of testosterone to dihydrotestosterone) [Li 2009]
Substrates and products in Rattus norvegicus: testosterone + reduced acceptor -> 5alpha-dihydrotestosterone + acceptor (testosterone i.e. 17beta-hydroxyandrost-4-en-3-one) [Farkash 1988]; testosterone + reduced acceptor -> 5alpha-dihydrotestosterone + acceptor [Torres 2003, Salem 2006]; testosterone + NADPH + H+ -> 5alpha-dihydrotestosterone + NADP+ [Szécsi 2010, Tóth 1996]; dihydrotestosterone + NADP+ <=> testosterone + NADPH + H+ [Li 2009]
Activators (+) in Rattus norvegicus: testosterone stimulates the isozyme 5alpha-R1 in male rat liver [Torres 2004a]; expression of isozyme 5alpha-R2 is induced by testosterone and dihydrotestosterone [Torres 2003]; morphine (morphine increases 5alpha-reductase enzyme activity in the central nervous system) [Verdi 2007]
Inhibitors (-) in Rattus norvegicus: expression of isozyme 5alpha-R1 is inhibited by testosterone and dihydrotestosterone [Torres 2003]; (4-[4-(4-bromophenoxy)benzoyl]phenyl)acetic acid (pH 5.5, 55% inhibition at 0.01 mM, pH 6.6, 59% inhibition at 0.01 mM) [Salem 2006]; 3-[4-(4-phenoxybenzoyl)phenyl]acrylic acid (pH 5.5, 63% inhibition at 0.01 mM, pH 6.6, 61% inhibition at 0.01 mM) [Salem 2006]; 4-(4-([2,6-bis(trifluoromethyl)benzyl]oxy)benzoyl)benzoic acid (pH 5.5, 29% inhibition at 0.01 mM, pH 6.6, 69% inhibition at 0.01 mM) [Salem 2006]; 4-(4-phenoxybenzoyl)benzoic acid (pH 5.5, 33% inhibition at 0.01 mM, pH 6.6, 53% inhibition at 0.01 mM) [Salem 2006]; 4-[3-(benzyloxy)benzoyl]benzoic acid (pH 5.5, 55% inhibition at 0.01 mM, pH 6.6, 35% inhibition at 0.01 mM) [Salem 2006]; 4-[4-(benzyloxy)benzoyl]benzoic acid (pH 5.5, 0.01 mM, 45% inhibition at 0.01 mM, pH 6.6, 64% inhibition at 0.01 mM) [Salem 2006]; finasteride (pH 5.5, 50% inhibition at 0.000011 mM, pH 6.6, 50% inhibition at 0.00001 mM) [Salem 2006]; [3-fluoro-4-(4-phenoxybenzoyl)phenyl]acetic acid (pH 5.5, 73% inhibition at 0.01 mM, pH 6.6, 57% inhibition at 0.01 mM) [Salem 2006]; [3-methyl-4-(4-phenoxybenzoyl)phenyl]acetic acid (pH 5.5, 78% inhibition at 0.01 mM, pH 6.6, 50% inhibition at 0.00145 mM) [Salem 2006]; [4-(4-phenoxybenzoyl)phenyl]acetic acid (pH 5.5, 77% inhibition at 0.01 mM, pH 6.6, 42% inhibition at 0.01 mM) [Salem 2006]; dutasteride (dual inhibitor for both isoform 1 and 2) [Robaire 2006]; FK143 (dual inhibitor for both isoform 1 and 2) [Robaire 2006]; PNU157706 (dual inhibitor for both isoform 1 and 2) [Robaire 2006]; finasteride (5mg/kg, chronic finasteride administration effectively blocks development of tolerance and dependence to morphine) [Verdi 2007]; (17beta)-17-[(5S)-2-(2-chlorophenyl)-4,5-dihydro-1,3-oxazol-5-yl]androst-4-en-3-one [Szécsi 2010]; (17beta)-17-[(5S)-2-(4-bromophenyl)-4,5-dihydro-1,3-oxazol-5-yl]androst-4-en-3-one [Szécsi 2010]; (17beta)-17-[(5S)-2-(4-chlorophenyl)-4,5-dihydro-1,3-oxazol-5-yl]androst-4-en-3-one [Szécsi 2010]; (17beta)-17-[(5S)-2-(4-fluorophenyl)-4,5-dihydro-1,3-oxazol-5-yl]androst-4-en-3-one [Szécsi 2010]; (17beta)-17-[(5S)-2-(4-nitrophenyl)-4,5-dihydro-1,3-oxazol-5-yl]androst-4-en-3-one [Szécsi 2010]; (17beta)-17-[(5S)-2-phenyl-4,5-dihydro-1,3-oxazol-5-yl]androst-4-en-3-one [Szécsi 2010]; finasteride [Szécsi 2010]; linolenic acid (strong inhibition) [Li 2009]; Monolinolein (strong inhibition) [Li 2009]; screening of biologically active constituents from Brassica rapa pollen in supercritical CO2 fluid extract, overview. No inhibition by 24-methylenecholesterol linolenate, cycloeucalenol linolenate, 24-methylenecholesterol palmitate, cycloeucalenol, pollinastanol, 24-methylenecholesterol, palmitic acid, and monopalmitin [Li 2009]
Inhibitors (-) in Rattus norvegicus: dutasteride [Langlois 2010]; finasteride (both SRD5alpha subtypes 1 and 2 are inhibited) [Langlois 2010]; 4-aza-3-oxo-1-ene compounds are the major class of synthetic SRD5alpha inhibitors, they require a structure similar to 3-oxo-4-ene with a secondary 17beta-substituent to successfully bind to the SRD5alpha-NADPH or SRD5alpha-NADP+ complexes [Langlois 2010]; Strogen forte (standardized extract of the plant Sabalis serrulata, 0.385 mg/ml result in 50% enzyme inhibition) [Tóth 1996]; (16alpha,17beta)-17-hydroxy-16-methylandrost-4-en-3-one [Aggarwal 2010a]; (16beta)-16-methylandrost-4-ene-3,17-dione [Aggarwal 2010a]; (17beta)-16-ethyl-17-hydroxyandrost-4-en-3-one [Aggarwal 2010a]; (17beta)-3-(hydroxymethyl)-N-(propan-2-yl)androsta-3,5-diene-17-carboxamide (weak inhibitor) [Aggarwal 2010a]; (4aR,5S,6aS,11aR)-N-(diphenylmethyl)-5-hydroxy-1,4a,6a,10-tetramethyl-2-oxo-2,4a,4b,5,6,6a,7,8,9,9a,9b,10,11,11a-tetradecahydro-1H-indeno[5,4-f]quinoline-7-carboxamide [Aggarwal 2010a]; (4aR,5S,6aS,11aR)-N-(diphenylmethyl)-5-hydroxy-4a,6a,10-trimethyl-2-oxo-2,4a,4b,5,6,6a,7,8,9,9a,9b,10,11,11a-tetradecahydro-1H-indeno[5,4-f]quinoline-7-carboxamide [Aggarwal 2010a]; (4aR,6aS,11aR)-N-(2-cyanopropan-2-yl)-1,4a,6a,10-tetramethyl-2-oxo-2,4a,4b,5,6,6a,7,8,9,9a,9b,10,11,11a-tetradecahydro-1H-indeno[5,4-f]quinoline-7-carboxamide [Aggarwal 2010a]; (4aR,6aS,7S,11aR)-1,4a,6a-trimethyl-N-(3-methylbutanoyl)-2-oxo-N-(propan-2-yl)-2,4a,4b,5,6,6a,7,8,9,9a,9b,10,11,11a-tetradecahydro-1H-indeno[5,4-f]quinoline-7-carboxamide [Aggarwal 2010a]; (4aR,6aS,7S,11aR)-1,4a,6a-trimethyl-N-(3-methylbutanoyl)-2-oxo-N-(propan-2-yl)hexadecahydro-1H-indeno[5,4-f]quinoline-7-carboxamide [Aggarwal 2010a]; (4aR,6aS,7S,11aR)-4a,6a-dimethyl-N-(3-methylbutanoyl)-2-oxo-N-(propan-2-yl)-2,4a,4b,5,6,6a,7,8,9,9a,9b,10,11,11a-tetradecahydro-1H-indeno[5,4-f]quinoline-7-carboxamide [Aggarwal 2010a]; (4aR,6aS,7S,11aR)-4a,6a-dimethyl-N-(3-methylbutanoyl)-2-oxo-N-(propan-2-yl)hexadecahydro-1H-indeno[5,4-f]quinoline-7-carboxamide [Aggarwal 2010a]; (4aR,6aS,7S,11aR)-N-(3,3-dimethylpentanoyl)-1,4a,6a-trimethyl-N-(2-methylbutan-2-yl)-2-oxohexadecahydro-1H-indeno[5,4-f]quinoline-7-carboxamide [Aggarwal 2010a]; (4aR,6aS,7S,11aR)-N-(diphenylmethyl)-1,4a,6a-trimethyl-2,5-dioxohexadecahydro-1H-indeno[5,4-f]quinoline-7-carboxamide [Aggarwal 2010a]; (4aR,6aS,7S,11aR)-N-(diphenylmethyl)-4a,6a-dimethyl-2,5-dioxo-2,4a,4b,5,6,6a,7,8,9,9a,9b,10,11,11a-tetradecahydro-1H-indeno[5,4-f]quinoline-7-carboxamide [Aggarwal 2010a]
Inhibitors (-) in Rattus norvegicus: (4aR,6aS,7S,11aR)-N-(diphenylmethyl)-4a,6a-dimethyl-2,5-dioxohexadecahydro-1H-indeno[5,4-f]quinoline-7-carboxamide [Aggarwal 2010a]; (4aR,6aS,7S,11aR)-N-cyclohexyl-N-(cyclohexylacetyl)-1,4a,6a-trimethyl-2-oxohexadecahydro-1H-indeno[5,4-f]quinoline-7-carboxamide [Aggarwal 2010a]; (S)-4-[1-[4-[[1-(4-isobutylphenyl)butyl]oxy]benzoyl]indolizin-3-yl]-butyric acid [Aggarwal 2010a]; (S)-4-[1-[4-[[1-(4-isobutylphenyl)butyl]oxy]benzoyl]indolizin-3-yl]butyric acid [Aggarwal 2010a]; 1-(3-carboxypropyl)-4-[4-([[3-(2-methylpropyl)phenyl][4-(2-methylpropyl)phenyl]methyl]amino)benzoyl]-1H-pyrrole-3-carboxylic acid [Aggarwal 2010a]; 16,16-dimethylandrost-4-ene-3,17-dione [Aggarwal 2010a]; 16-ethyl-17beta-hydroxy-4-estren-3-one (i.e. TSAA-291, with purified nuclei from rat prostatic tissues) [Aggarwal 2010a]; 17beta-N,N-diethylcarbamoyl-4-methyl-4-aza-5alpha-androstan-3-one [Aggarwal 2010a]; 2',3'-tetrahydrofuran-2'-spiro-17-(6-methylene-4-androsten-3-one) (i.e. L612,710) [Aggarwal 2010a]; 3-(2,4-dimethoxyphenyl)-5-methoxy-8,8-dimethyl-4H,8H-pyrano[2,3-f]chromen-4-one [Aggarwal 2010a]; 3-chloro-4-(4-[N-(4-phenoxybenzyl)amino] phenoxy)benzoic acid [Aggarwal 2010a]; 3-chloro-4-([1-(4-phenoxybenzyl)indolin-5-yl]oxy)benzoic acid (i.e. YM-36117) [Aggarwal 2010a]; 3-chloro-4-[(1-(4-phenoxybenzoyl)-1H-indol-5-yl]oxy)benzoic acid [Aggarwal 2010a]; 3-[2,4-bis(benzyloxy)phenyl]-5-methoxy-8,8-dimethyl-4H,8H-pyrano[2,3-f]chromen-4-one [Aggarwal 2010a]; 3-[2,4-bis(benzyloxy)phenyl]-5-methoxy-8,8-dimethyl-8,9-dihydro-4H,10H-pyrano[2,3-f]chromene-4,10-dione [Aggarwal 2010a]; 4'-(tricyclo[3.3.1.13,7]dec-2-ylcarbamoyl)biphenyl-4-carboxylic acid [Aggarwal 2010a]; 4-(2-[1-(4,4'-dipropylbenzhydryl)indole-5-carboxamido]phenoxy)butyric acid [Aggarwal 2010a]; 4-cyanoprogesterone [Aggarwal 2010a]; 4-[(1-benzyl-1H-indol-5-yl)oxy]-3-chlorobenzoic acid [Aggarwal 2010a]; 4-[1-(6,6-dimethyl-6H-dibenzo[b,d]pyran-3-yl)methylindol-3-yl]-butyric acid (i.e. FR119680) [Aggarwal 2010a]; 4-[2-(1-methyl-6-oxopiperidin-3-yl)ethyl]-N,N-di(propan-2-yl)benzamide [Aggarwal 2010a]; 4-[2-(6-[[bis(4-fluorophenyl)methyl]carbamoyl]-1-benzofuran-2-yl)phenoxy]butanoic acid [Aggarwal 2010a]; 4-[3-(1-methyl-6-oxopiperidin-3-yl)butan-2-yl]-N,N-di(propan-2-yl)benzamide [Aggarwal 2010a]; 4-[3-ethyl-4-[4-([[3-(2-methylpropyl)phenyl][4-(2-methylpropyl)phenyl]methyl]amino)benzoyl]-1H-pyrrol-1-yl]butanoic acid [Aggarwal 2010a]; 4-[3-[3-([[3-(2-methylpropyl)phenyl][4-(2-methylpropyl)phenyl]methyl]amino)benzoyl]-4-(propan-2-yl)-1H-pyrrol-1-yl]butanoic acid [Aggarwal 2010a]
Inhibitors (-) in Rattus norvegicus: 4-[3-[3-[bis (4-isobutylphenyl)methylamino]benzoyl]-lH-indol-l-yl] butyric acid (i.e. FK-143) [Aggarwal 2010a]; 4-[3-[3-[bis(4-isobutylphenyl)methylamino]benzoyl]-lH-indol-l-yl]butyric acid [Aggarwal 2010a]; 4-[3-[4-([[3-(2-methylpropyl)phenyl][4-(2-methylpropyl)phenyl]methyl]amino)benzoyl]-1H-pyrrol-1-yl]butanoic acid [Aggarwal 2010a]; 4-[3-[4-([[3-(2-methylpropyl)phenyl][4-(2-methylpropyl)phenyl]methyl]amino)benzoyl]-4-(propan-2-yl)-1H-pyrrol-1-yl]butanoic acid [Aggarwal 2010a]; 4-[4-(tricyclo[3.3.1.13,7]dec-2-ylcarbamoyl)phenoxy]benzoic acid [Aggarwal 2010a]; 4-[[1-(2-propylpentanoyl)piperidin-4-ylidene]methyl]benzoic acid (type II isozyme) [Aggarwal 2010a]; 4-[[1-(biphenyl-4-ylcarbamoyl)piperidin-4-ylidene]methyl]benzoic acid (type II isozyme; type I isozyme) [Aggarwal 2010a]; 4-[[1-(dicyclohexylacetyl)piperidin-4-ylidene]methyl]benzoic acid (type II isozyme; type I isozyme) [Aggarwal 2010a]; 4-[[1-(diphenylacetyl)piperidin-4-ylidene]methyl]benzoic acid (type II isozyme; type I isozyme) [Aggarwal 2010a]; 5-(2-ethyl-3-[3-[(4-hexylundecyl)amino]benzoyl]-1H-pyrrol-1-yl)pentanoate [Aggarwal 2010a]; 6-hydroxy-9,10-dimethoxy-3,3-dimethyl-3H-chromeno[3,4-b]pyrano[2,3-h]chromen-7(13H)-one [Aggarwal 2010a]; androst-4-ene-3,17-dione [Aggarwal 2010a]; ethyl 4-[2-[([1-[bis(4-propylphenyl)methyl]-1H-benzimidazol-5-yl]carbonyl)amino]phenoxy]butanoate [Aggarwal 2010a]; N,N-dicyclohexyl-4-(1-methyl-6-oxo-1,6-dihydropyridin-3-yl)benzamide [Aggarwal 2010a]; N-[1,1,1-trifluoro-2-oxobut-3-yl]-3-oxo-4-aza-5-androst-1-ene-17-carboxamide [Aggarwal 2010a]; [4-(biphenyl-4-yloxy)phenyl]acetic acid [Aggarwal 2010a]; hot water extract and 20% (v/v) ethanol extract of Curcuma longa significantly inhibit 5-alpha reductase activity [Kim 2014]
Ki in Rattus norvegicus: 0.0014 mM for 16-ethyl-17beta-hydroxy-4-estren-3-one (pH not specified in the publication, temperature not specified in the publication) [Aggarwal 2010a]
IC50 in Rattus norvegicus: 0.000008 mM for finasteride (37°C) [Szécsi 2010]; 0.00075 mM for (17beta)-17-[(5S)-2-(2-chlorophenyl)-4,5-dihydro-1,3-oxazol-5-yl]androst-4-en-3-one (37°C) [Szécsi 2010]; 0.00105 mM for (17beta)-17-[(5S)-2-(4-bromophenyl)-4,5-dihydro-1,3-oxazol-5-yl]androst-4-en-3-one (37°C) [Szécsi 2010]; 0.00109 mM for (17beta)-17-[(5S)-2-(4-chlorophenyl)-4,5-dihydro-1,3-oxazol-5-yl]androst-4-en-3-one (37°C) [Szécsi 2010]; 0.00118 mM for (17beta)-17-[(5S)-2-phenyl-4,5-dihydro-1,3-oxazol-5-yl]androst-4-en-3-one (37°C) [Szécsi 2010]; 0.00152 mM for (17beta)-17-[(5S)-2-(4-nitrophenyl)-4,5-dihydro-1,3-oxazol-5-yl]androst-4-en-3-one (37°C) [Szécsi 2010]; 0.00275 mM for (17beta)-17-[(5S)-2-(4-fluorophenyl)-4,5-dihydro-1,3-oxazol-5-yl]androst-4-en-3-one (37°C) [Szécsi 2010]; 0.0000017 mM for (S)-4-[1-[4-[[1-(4-isobutylphenyl)butyl]oxy]benzoyl]indolizin-3-yl]butyric acid (pH not specified in the publication, temperature not specified in the publication) [Aggarwal 2010a]; 0.0000017 mM for (S)-4-[1-[4-[[1-(4-isobutylphenyl)butyl]oxy]benzoyl]indolizin-3-yl]-butyric acid (pH not specified in the publication, temperature not specified in the publication) [Aggarwal 2010a]; 0.0000021 mM for 4-[(1-benzyl-1H-indol-5-yl)oxy]-3-chlorobenzoic acid (pH not specified in the publication, temperature not specified in the publication) [Aggarwal 2010a]; 0.0000042 mM for 4-[3-[3-[bis(4-isobutylphenyl)methylamino]benzoyl]-lH-indol-l-yl]butyric acid (pH not specified in the publication, temperature not specified in the publication) [Aggarwal 2010a]; 0.0000048 mM for (17beta)-16-ethyl-17-hydroxyandrost-4-en-3-one (pH not specified in the publication, temperature not specified in the publication) [Aggarwal 2010a]; 0.000005 mM for 4-[1-(6,6-dimethyl-6H-dibenzo[b,d]pyran-3-yl)methylindol-3-yl]-butyric acid (pH not specified in the publication, temperature not specified in the publication) [Aggarwal 2010a]; 0.0000055 mM for 3-chloro-4-(4-[N-(4-phenoxybenzyl)amino] phenoxy)benzoic acid (pH not specified in the publication, temperature not specified in the publication) [Aggarwal 2010a]; 0.0000058 mM for 5-(2-ethyl-3-[3-[(4-hexylundecyl)amino]benzoyl]-1H-pyrrol-1-yl)pentanoate (pH not specified in the publication, temperature not specified in the publication) [Aggarwal 2010a]; 0.0000096 mM for 4-(2-[1-(4,4'-dipropylbenzhydryl)indole-5-carboxamido]phenoxy)butyric acid (pH not specified in the publication, temperature not specified in the publication) [Aggarwal 2010a]; 0.000013 mM for ethyl 4-[2-[([1-[bis(4-propylphenyl)methyl]-1H-benzimidazol-5-yl]carbonyl)amino]phenoxy]butanoate (pH not specified in the publication, temperature not specified in the publication) [Aggarwal 2010a]

Enzyme: EC 1.3.99.5: 3-oxo-5alpha-steroid 4-dehydrogenase (acceptor).
Names used in Homo sapiens: 5alpha-reductase [Woelfling 2004, Kim 2009, Gupta 2010, Aggarwal 2010a, Aggarwal 2010b]; S5alphaRI [Titus 2005]; S5alphaRII [Titus 2005]; 5alpha-R [Baldinotti 2008, Tóth 1996]; steroid 5alpha-reductase type 2 [Baldinotti 2008]; type 1 5alpha-reductase [Amory 2008]; type 2 5alpha-reductase [Amory 2008]; 5alpha-reductase type II [Paz-y-Min 2009]; SRD5alpha (SRD5alpha enzymes form the oxidoreductase superfamily) [Langlois 2010]; steroid-5alpha-reductase [Langlois 2010]; 5alpha-reductase type 2 [Ko 2010]; 5alpha-reductase II [Kim 2009]; 5AR2 [Kim 2009]; 5alpha-reductase type1 [Thomas 2009]; 5alpha-reductase type2 [Thomas 2009]; 5alphaR1 [Thomas 2009, Park 2006]; 5alphaR2 [Thomas 2009, Park 2006]; 3-oxo-steroid-4-ene dehydrogenase [Aggarwal 2010a]; type I 5alpha-reductase [Aggarwal 2010a]; type II 5alpha-reductase [Aggarwal 2010a]; NADPH-dependent 5alpha-reductase enzyme [Aggarwal 2010b]; 5alpha reductase [Park 2006]; 5-alpha reductase II [Kim 2014]; SRD5A2 [Li 2013]; steroid 5-alpha-reductase type 2 [Li 2013]
Protein in Rattus norvegicus: studied in [Farkash 1988, Robaire 2006, Lu 2007, Verdi 2007, Szécsi 2010, Li 2009, Tóth 1996, Aggarwal 2010a, Kim 2014]; Wistar rats, 2 isozymes 5alpha-R1 and 5alpha-R2 [Torres 2004a]; male Wistar rats, 2 isozymes 5alpha-R1 and 5alpha-R2 [Torres 2003, Torres 2004b]; isoforms 1 and 2 [Salem 2006]; isozymes SRD5alpha1, SRD5alpha2, and SRD5alpha3 [Langlois 2010]

References:
[Farkash 1988] Farkash, Y.; Soreq, H.; Orly, J. Biosynthesis of catalytically active rat testosterone 5alpha-reductase in microinjected Xenopus oocytes: evidence for tissue-specific differences in translatable mRNA (1988), Proc. Natl. Acad. Sci. USA, 85, 5824-5828.
[Torres 2004a] Torres, J.M.; Ortega, E. Precise quantitation of steroid 5alpha-reductase type 1 mRNA levels by RT-PCR in female rat liver (2004), Endocr. Res., 30, 149-157.
[Torres 2003] Torres, J.M.; Ortega, E. Differential regulation of steroid 5alpha-reductase isozymes expression by androgens in the adult rat brain (2003), FASEB J., 17, 1428-1433.
[Torres 2004b] Torres, J.M.; Ortega, E. Quantitation of mRNA levels of steroid 5alpha-reductase isozymes: a novel method that combines quantitative RT-PCR and capillary electrophoresis (2004), Int. J. Biochem. Cell Biol., 36, 78-88.
[Woelfling 2004] Woelfling, J.; Hackler, L.; Mernyak, E.; Schneider, G.; Toth, I.; Szecsi, M.; Julesz, J.; Sohar, P.; Csampai, A. Neighboring group participation. Part 15. Stereoselective synthesis of some steroidal tetrahydrooxazin-2-ones, as novel presumed inhibitors of human 5alpha-reductase (2004), Steroids, 69, 451-460.
[Park Jun-Seon 2006] Park Jun-Seon, P.J.; Yeom Myeong-Hoo, Y.M.; Park Won-Seo, P.W.; Joo Kyung-M, J.K.; Rho Ho-Si, R.H.; Kim Duck He, K.D.; Chang Ih Seo, C.I. Enzymatic hydrolysis of green tea seed extract and its activity on 5alpha-reductase inhibition (2006), Biosci. Biotechnol. Biochem., 70, 387-394.
[Titus 2005] Titus, M.A.; Gregory, C.W.; Ford, O.H.; Schell, M.J.; Maygarden, S.J.; Mohler, J.L. Steroid 5alpha-reductase isozymes I and II in recurrent prostate cancer (2005), Clin. Cancer Res., 11, 4365-4371.
[Skalba 2006] Skalba, P.; Dabkowska-Huc, A.; Kazimierczak, W.; Samojedny, A.; Samojedny, M.P.; Chelmicki, Z. Content of 5-alpha-reductase (type 1 and type 2) mRNA in dermal papillae from the lower abdominal region in women with hirsutism (2006), Clin. Exp. Dermatol., 31, 564-570.
[Kim Sung Hoo 2006] Kim Sung Hoo, K.S.; Kim Kun Su, K.K.; Kim Gu Hwa, K.G.; Kang Byung Moo, K.B.; Yoo Han Woo, Y.H. A novel frameshift mutation in the 5alpha-reductase type 2 gene in Korean sisters with male pseudohermaphroditism (2006), Fertil. Steril., 85(750), e9-e12.
[Elzanaty 2006] Elzanaty, S.; Giwercman, Y.L.; Giwercman, A. Significant impact of 5alpha-reductase type 2 polymorphisms on sperm concentration and motility (2006), Int. J. Androl., 29, 414-420.
[Festuccia 2005] Festuccia, C.; Angelucci, A.; Gravina, G.L.; Muzi, P.; Vicentini, C.; Bologna, M. Effects of 5 alpha reductase inhibitors on androgen-dependent human prostatic carcinoma cells (2005), J. Cancer Res. Clin. Oncol., 131, 243-254.
[Salem 2006] Salem, O.I.; Frotscher, M.; Scherer, C.; Neugebauer, A.; Biemel, K.; Streiber, M.; Maas, R.; Hartmann, R.W. Novel 5alpha-reductase inhibitors: synthesis, structure-activity studies, and pharmacokinetic profile of phenoxybenzoylphenyl acetic acids (2006), J. Med. Chem., 49, 748-759.
[Lou 2005] Lou, Y.R.; Murtola, T.; Tuohimaa, P. Regulation of aromatase and 5alpha-reductase by 25-hydroxyvitamin D(3), 1alpha,25-dihydroxyvitamin D(3), dexamethasone and progesterone in prostate cancer cells (2005), J. Steroid Biochem. Mol. Biol., 94, 151-157.
[Robaire 2006] Robaire, B.; Henderson, N.A. Actions of 5alpha-reductase inhibitors on the epididymis (2006), Mol. Cell. Endocrinol., 250, 190-195.
[Gleave 2006] Gleave, M.; Qian, J.; Andreou, C.; Pommerville, P.; Chin, J.; Casey, R.; Steinhoff, G.; Fleshner, N.; Bostwick, D.; Thomas, L.; Rittmaster, R. The effects of the dual 5alpha-reductase inhibitor dutasteride on localized prostate cancer - results from a 4-month pre-radical prostatectomy study (2006), Prostate, 66, 1674-1685.
[Lu 2007] Lu, Y.L.; Kuang, L.; Zhu, H.; Wu, H.; Wang, X.F.; Pang, Y.P.; Wang, N.J.; Yu, D.L. Changes in aortic endothelium ultrastructure in male rats following castration, replacement with testosterone and administration of 5alpha-reductase inhibitor (2007), Asian J. Androl., 9, 843-847.
[Verdi 2007] Verdi, J.; Ahmadiani, A. Finasteride, a 5alpha-reductase inhibitor, potentiates antinociceptive effects of morphine, prevents the development of morphine tolerance and attenuates abstinence behavior in the rat (2007), Horm. Behav., 51, 605-610.
[Baldinotti 2008] Baldinotti, F.; Majore, S.; Fogli, A.; Marrocco, G.; Ghirri, P.; Vuerich, M.; Tumini, S.; Boscherini, B.; Vetri, M.; Scommegna, S.; Rinaldi, R.; Simi, P.; Grammatico, P. Molecular characterization of 6 unrelated Italian patients with 5alpha-reductase type 2 deficiency (2008), J. Androl., 29, 20-28.
[Amory 2008] Amory, J.K.; Anawalt, B.D.; Matsumoto, A.M.; Page, S.T.; Bremner, W.J.; Wang, C.; Swerdloff, R.S.; Clark, R.V. The effect of 5alpha-reductase inhibition with dutasteride and finasteride on bone mineral density, serum lipoproteins, hemoglobin, prostate specific antigen and sexual function in healthy young men (2008), J. Urol., 179, 2333-2338.
[Szécsi 2010] Szécsi, M.; Ondré, D.; Tóth, I.; Magony, S.; Wölfling, J.; Schneider, G.; Julesz, J. Determination of rat 5alpha-reductase type 1 isozyme activity and its inhibition by novel steroidal oxazolines (2010), Acta Biol. Hung., 61, 274-281.
[Paz-y-Min 2009] Paz-y-Min, C.; Witte, T.; Robles, P.; Llumipanta, W.; Diaz, M.; Arevalo, M. Association among polymorphisms in the steroid 5alpha-reductase type II (SRD5A2) gene, prostate cancer risk, and pathologic characteristics of prostate tumors in an Ecuadorian population (2009), Cancer Genet. Cytogenet., 189, 71-76.
[Li 2009] Li, Y.H.; Yang, Y.F.; Li, K.; Jin, L.L.; Yang, N.Y.; Kong, D.Y. 5 alpha-reductase and aromatase inhibitory constituents from Brassica rapa L. pollen (2009), Chem. Pharm. Bull., 57, 401-404.
[Langlois 2010] Langlois, V.S.; Zhang; D.; Cooke, G.M.; Trudeau, V.L. Evolution of steroid-5alpha-reductases and comparison of their function with 5beta-reductase (2010), Gen. Comp. Endocrinol., 166, 489-497.
[Ko 2010] Ko, J.M.; Cheon, C.-K.; Kim, G.-H.; Kim, S.H.; Kim, K.S.; Yoo, H.-W. Clinical characterization and analysis of the SRD5A2 gene in six Korean patients with 5alpha-reductase type 2 deficiency (2010), Horm. Res. Paediatr., 73, 41-48.
[Tóth 1996] Tóth, I.; Szécsi, M.; Julesz, J.; Faredin, I.; Behnke, B. In vitro inhibition of testicular delta 5-3 beta-hydroxysteroid dehydrogenase and prostatic 5 alpha-reductase activities in rats and humans by strogen forte extract (1996), Int. Urol. Nephrol., 28, 337-348.
[Kim 2009] Kim, S.; Ma, E. Synthesis of pregnane derivatives, their cytotoxicity on LNCap and PC-3 cells, and screening on 5alpha-reductase inhibitory activity (2009), Molecules, 14, 4655-4668.
[Thomas 2009] Thomas, L.N.; Douglas, R.C.; Rittmaster, R.S.; Too, C.K.L. Overexpression of 5alpha-reductase type1 increases sensitivity of prostate cancer cells to low concentrations of testosterone (2009), Prostate, 69, 595-602.
[Gupta 2010] Gupta, S.; Wang, Y.; Ramos-Garcia, R.; Shevrin, D.; Nelson, J.B.; Wang, Z. Inhibition of 5alpha-reductase enhances testosterone-induced expression of U19/Eaf2 tumor suppressor during the regrowth of LNCaP xenograft tumor in nude mice (2010), Prostate, 70, 1575-1585.
[Aggarwal 2010a] Aggarwal, S.; Thareja, S.; Verma, A.; Bhardwaj, T.R.; Kumar, M. An overview on 5alpha-reductase inhibitors (2010), Steroids, 75, 109-153.
[Aggarwal 2010b] Aggarwal, S.; Thareja, S.; Bhardwaj, T.R.; Kumar, M. Self-organizing molecular field analysis on pregnane derivatives as human steroidal 5alpha-reductase inhibitors (2010), Steroids, 75, 411-418.
[Park 2006] Park, J.S.; Yeom, M.H.; Park, W.S.; Joo, K.M.; Rho, H.S.; Kim, D.H.; Chang, I.S. Enzymatic hydrolysis of green tea seed extract and its activity on 5alpha-reductase inhibition (2006), Biosci. Biotechnol. Biochem., 70, 387-94.
[Kim 2014] Kim, J.; Lee, J.; Yoon, H.; Kim, Y.; Jun, W.; Hwang, K.; Cha, M.; Lee, Y. Inhibitory effect of curcuma longa L. extracts on 5-alpha reductase II activity (2014), J. Korean Soc. Food Sci. Nutr., 43, 318-322.
[Li 2013] Li, Q.; Zhu, Y.; He, J.; Wang, M.; Zhu, M.; Shi, T.; Qiu, L.; Ye, D.; Wei, Q. Steroid 5-alpha-reductase type 2 (SRD5A2) V89L and A49T polymorphisms and sporadic prostate cancer risk: a meta-analysis (2013), Mol. Biol. Rep., 40, 3597-3608.